Different pathogeneses of sporadic adenoma and adenocarcinoma in non-ampullary lesions of the proximal and distal duodenum
The different pathogeneses of sporadic adenoma and adenocarcinoma in non-ampullary lesions of the proximal and distal duodenum. Ayumi Niwa, et al. Oncotarget. 2017 Jun 20;8(25):41078-41090. PMC5522249, F6

In non-ampullary lesions of the duodenum, Wnt/β-catenin pathway is associated with intestinal type adenoma in the proximal and distal duodenum, while the pathway was independent of gastric type adenoma in the proximal duodenum. The gastric type adenoma has two subtypes: gastric foveolar-type and pyloric gland adenoma. The gastric type adenoma is associated with GDM (gastric duodenal metaplasia), which may be injured from gastric acid or a Helicobacter pylori infection. In the intestinal type adenoma, Wnt/β-catenin activation occurs as well as in the majority of colon carcinogenesis. The ALDH1-positive cells, a putative cancer stem cell marker, is more expressed in adenocarcinoma than adenoma. However, the co-localization with nuclear β-catenin in adenoma is more frequent than adenocarcinoma.

Text mining of the figure suggests these Homo sapiens genes: WNT10B, WNT11, WNT2B, WNT8B, WNT5B, WNT10A, WNT2, WNT4, WNT1, WNT9B, WNT3A, WNT3, WNT6, WNT9A, WNT5A, WNT16, WNT8A, WNT7A, WNT7B
